pinitol biosynthesis I (MetaCyc pathway)

3 reactions in ModelSEED biochemistry, ordered through shared intermediates.

1. S-Adenosyl-homocysteine + H+ => S-Adenosyl-L-methionine + L-Inositol
  S-adenosyl-L-methionine:1D-myo-inositol 4-methyltransferase, rxn40954; EC 2.1.1.129, 2.1.1.40
2. S-Adenosyl-L-methionine + L-Inositol <=> S-Adenosyl-homocysteine + H+ + 4-O-Methyl-myo-inositol
  S-adenosyl-L-methionine:1D-myo-inositol 4-methyltransferase, rxn00886; EC 2.1.1.129
3. 4-O-Methyl-myo-inositol <=> D-Pinitol
  RXN-12208.c, rxn22531; dG'0 0.0 +/- 0.0 kcal/mol (eQuilibrator)

Classes: Pinitol Biosynthesis; Cyclitol Biosynthesis; Sugar Alcohol Biosynthesis; Sugar Derivative Biosynthesis; Secondary Metabolite Biosynthesis